Pathway: alpha-ribazole biosynthesis
Organism: Escherichia coli (strain SE11)

Class: Nucleoside biosynthesis

Sub-pathway: alpha-ribazole from 5,6-dimethylbenzimidazole
Step 1 of 2: Nicotinate-nucleotide--dimethylbenzimidazole phosphoribosyltransferase, gene cobT (ECSE_2275), UniProt B6I828, EC 2.4.2.21
  5,6-dimethylbenzimidazole + nicotinate beta-D-ribonucleotide = alpha-ribazole 5'-phosphate + nicotinate + H(+) [RHEA:11196]
  Evidence for the pathway: by sequence model
